MNXR121916: RXN-7226.c

Reaction: 2'-hydroxygenistein (MNXM101549) + dimethylallyl diphosphate (MNXM132) + H(+) (MNXM1) = diphosphate (MNXM11) + 2',4',5,7-Tetrahydroxy-8-prenylisoflavone (MNXM9751)
Mass and charge balanced.
EC numbers: 2.5.1; 2.5.1.1 (dimethylallyltranstransferase)

The same reaction in each source database:
- MetaCyc RXN-7226: 2'-hydroxygenistein + prenyl diphosphate => 2,3-dehydrokievitone + diphosphate
- ModelSEED rxn24264 (RXN-7226.c): DMAPP + 2'-Hydroxygenistein = PPi + H+ + 2,3-dehydrokievitone
- ModelSEED rxn28339 (RXN-7226.d): DMAPP + 2'-Hydroxygenistein = PPi + H+ + 2,3-dehydrokievitone
- ModelSEED rxn38413 (RXN-7226.e): DMAPP + 2'-Hydroxygenistein = PPi + H+ + 2,3-dehydrokievitone
